Pathway figure: TNFA Signaling in Glaucomatous Neurodegeneration
Paper: TNF-α Signaling in Glaucomatous Neurodegeneration. Gülgün Tezel. Prog Brain Res. ;173:409-421. PMC3150483, F1
Automatic matches of the figure's words to Homo sapiens gene names (unchecked): TNFRSF1A, AIFM1, TNF, NFKB1

Caption: Binding of TNF-α to TNF-R1, a death receptor, can induce RGC death through receptor-mediated caspase activation, and caspase-dependent and -independent components of the mitochondrial cell death pathway, which includes increased generation of ROS leading to oxidative damage. In addition, ceramide generation and silencing of survival signals have been associated with TNF-α-mediated cell death. Opposing these cell-death promoting signals, binding of TNF-R1 can also trigger the activation of survival signals, which include the activation of a transcription factor, NF-KB, whose target genes include inhibitor-of-apoptosis proteins. Another intrinsic protection mechanism activated after TNF receptor binding involves heat shock proteins. A critical balance between a variety of intracellular signaling pathways determines whether a RGC will die or survive the exposure to TNF-α (TNF-α, tumor necrosis factor-alpha; TNF-R1, TNF death receptor; aif, apoptosis inducing factor; c, cytochrome c; ROS, reactive oxygen species; NF-KB, nuclear factor-kappaB; IKB, NF-KB inhibiting protein).
